A mathematical model

Component membrane
  values: C = 0.01 microF per mm2, T = 50 per millisecond, Y = 0.07, Vm = -78.6 millivolt, af = 3.83785e-05, bf = 0.00584649, cf = 0.253183, df = 2.35626
  I_ion = (-Y) * i1_Vm - (1 - Y) * i0_Vm
  d(Y)/dtime = 1 / T * (Y_infinity_Vm - Y)
  Y_infinity_Vm = {0 if Vm < -80; 1 if Vm > -60; otherwise (Vm + 80) / 20}
  i1_Vm = {0.05 + 0.005 * (Vm + 70) if Vm < -70; 0.06 + 0.00425 * Vm if Vm > 0; otherwise 0.05 + 0.01 * (Vm + 70) / 70}
  i0_Vm = i1_Vm + f_Vm
  f_Vm = {0.0784 + 0.02 * (Vm + 74.3) if Vm < -74.3; -0.9884 + 0.0171 * (Vm + 27.8) if Vm > -27.8; otherwise af * Vm^3 + bf * Vm^2 + cf * Vm + df}

This is The van Capelle-Durrer Simplified Cardiac Myocyte Model (CellML model, repository biosimulations/biosimulations-physiome).

Publication: PMID 7408126

This is the original unchecked version of the model imported from the previous CellML model repository, 24-Jan-2006.
ABSTRACT: Arrhythmias were simulated in sheets or cables, consisting of coupled excitable elements, which were characterized by a simple regenerative mechanism. The geometry of the network, the amount of coupling among individual elements, and the properties of the elements relating to excitability, automaticity, and duration of the refractory period could be adjusted arbitrarily in an interactive computer program. When a critical amount of coupling was present between automatic and non-automatic cells, sustained repetitive activity could be initiated and stopped by stimulation of the elements. Using this mechanism, it also was possible to evoke reciprocal activity in a one-dimensional cable. In uniform sheets of coupled elements, circus movement of the activation front could be evoked. The presence of an obstacle or dispersion of the refractory periods of the elements was not a prerequisite for the initiation of circus movements. The vortex of circus movements in the homogeneous sheets consisted of elements which were inactivated by depolarizing currents from the circulating wavefront. In sheets of sufficient size, multiple vortices could be present.
The model created by van Capelle and Durrer (1980) follows the same general form as the The FitzHugh-Nagumo Model, 1961, with a single activation variable and a single recovery variable. It also includes the ability to add more complex parameter representations.
The complete original paper reference is cited below:
Computer simulation of arrhythmias in a network of coupled excitable elements, van Capelle, F.J.L., Durrer, D., 1980, Circ. Res., 47, 454-466. PubMed ID: 7408126